Ortholog: neuralized-like protein 4
KEGG ortholog K16777
Symbol: NEURL4

Functional classification
- KEGG Orthology (KO) > Brite Hierarchies > Protein families: genetic information processing > Chromosome and associated proteins
- Chromosome and associated proteins > Eukaryotic type > Centrosome formation proteins > Other centrosome associated proteins

Genes in model organisms
- Homo sapiens (human): NEURL4
- Mus musculus (house mouse): Neurl4
- Drosophila melanogaster (fruit fly): Neurl4
- Rattus norvegicus (rat): Neurl4
- Danio rerio (zebrafish): neurl4

References
- Al-Hakim AK et al. Interaction proteomics identify NEURL4 and the HECT E3 ligase HERC2 as novel modulators of centrosome architecture. Mol Cell Proteomics 11:M111.014233 (2012) doi:10.1074/mcp.M111.014233
